# Cobamide coenzyme + H2O <=> Adenosyl cobinamide phosphate + alpha-Ribazole
KEGG reaction R12857

[Equation]
Cobamide coenzyme + H2O <=> Adenosyl cobinamide phosphate + alpha-Ribazole

[Compounds]
- H2O (C00001, H2O)
- Cobamide coenzyme (C00194, C72H100CoN18O17P)
- alpha-Ribazole (C05775, C14H18N2O4)
- Adenosyl cobinamide phosphate (C06509, C58H85CoN16O14P)

[Pathways]
- Porphyrin metabolism (map00860)
- Metabolic pathways (map01100)

[Orthologs]
- adenosylcobalamin phosphodiesterase (cbiR, K25496)

[Comment]
- phosphodiesterase
